Pathway figure: Proposed scheme for the metabolic roles of CHH in the muscle and hepatopancreas
Paper: The Crustacean Hyperglycemic Hormone Superfamily: Progress Made in the Past Decade. Hsiang-Yin Chen, et al. Front Endocrinol (Lausanne). 2020;11:578958. PMC7560641, F4
Automatic matches of the figure's words to Homo sapiens gene names (unchecked): WDTC1

Caption: A proposed scheme for the metabolic roles of CHH in the muscle and hepatopancreas. CHH differentially regulates its target tissues. CHH decreases glycogen accumulation in both target tissues, resulting in higher levels of glucose (–) that drives glycolytic flux (, ). Moreover, in the hepatopancreas, CHH enhances lipolysis (, ). Glucose and lipids are released into the hemolymph and taken up by the muscle where they are further metabolized via glycolysis and TCA cycle, respectively, for ATP production. In the muscle, central to the effects of CHH is a stimulated “Nicotinate and nicotinamide metabolism”, which provides two nicotinamide coenzymes (NAD+ and NADP+) that drive glycolysis and TCA cycle, and the pentose phosphate pathway, respectively, resulting in increased ATP supply and biosynthesis of amino acids and nucleotides (, ). +, stimulatory effects.
